Text mining of the figure suggests these Homo sapiens genes: SMO, SUFU, KIF7

Caption: The Hedgehog signalling pathway in Drosophila and vertebrates. (a) In Drosophila, Ptc inhibits Smo activity by suppressing the membrane stabilisation of Smo in the absence of Hh ligand. The Cos2, Ci, Fu and Sufu complex recruits kinases, such as PKA, CK1, Gsk3β, and promotes the cleavage of full-length Ci to become its repressor form (CiR) in a Slmb-dependent manner. Hh signalling transduction is blocked. (b) In Drosophila, Smo inhibition by Ptc is removed in the presence of Hh ligand. Smo is relocated to the plasma membrane and activated by several kinases, such as CK1, CK2, Gprk2 and PKA. The Fu-Cos2 complex is recruited to Smo and releases Ci. The released Ci is not cleaved and remains in its active form (CiA). CiA translocates into the nucleus and activates Hh downstream gene expression. (c) In vertebrates, Ptch1 is located in the cilium, whereas Smo is kept outside of cilium in the absence of Hh ligands. Gli is phosphorylated by kinases, such as PKA, CK1 and Gsk3β, which promote the processing of the repressor form (GliR) in a β-Trcp-dependent manner. Hh signalling is blocked. (d) In vertebrates, when Hh ligands bind to Ptch1, Smo inhibition is relieved. Ptch1 exits from the cilium, whereas Smo is translocated to cilium. The repressor form of the Gli (GliR), Sufu and Kif7 complex travels from the base of the cilium to the top via intraflagellar transport (IFT). Kif7 blocks the function of Sufu at the top of the cilium. Gli is not processed and ismaintained its active form (GliA). Activated Gli travels from the top of the cilium to the cytoplasm via IFT and translocates to the nucleus to transcript target genes thereby activating Hh signalling.
Paper: The Hedgehog signalling pathway in bone formation. Jing Yang, et al. Int J Oral Sci. 2015 Jun;7(2):73-79. PMC4817553, F1
Pathway figure: The Hedgehog signalling pathway in Drosophila and vertebrates
